phenylpiperazine
Homo sapiens, Comparative Toxicogenomics Database, MeSH C031503

Interactions in context:
- phenylpiperazine analog inhibits the reaction [gamma-Aminobutyric Acid results in increased activity of [GABRA1 protein binds to GABRB2 protein binds to GABRG2 protein]] (PMID 26344803)
- phenylpiperazine inhibits the reaction [gamma-Aminobutyric Acid results in increased activity of [GABRA1 protein binds to GABRB2 protein binds to GABRG2 protein]] (PMID 26344803)
